LAMC1 (laminin, gamma 1 (formerly LAMB2))
Signalling relations curated in SPIKE. Organism: Homo sapiens.

Upstream: MIR29C inhibits (-) LAMC1 [Sengupta 2008, PMID 18390668]
Downstream: LAMC1 regulates (effect not stated) PRNP. Extracted automatically from Kegg XML filespath:hsa05060
Interacts with: ATF7IP (Y2H) [PMID 15231748]; PDIA3 (IP) [PMID 17170699]; NID2 (IP) [PMID 16189514]; WASHC3 (Y2H) [PMID 16169070]; SNAPIN (IP) [PMID 16169070]